Relations of Homo sapiens EEF1A1 in PhosphoSitePlus, through Pathway Commons

EEF1A1 has its phosphorylation controlled by BRAF [PMID 21712546, 22378069, 23911959, 27251275]; MAP3K7 [PMID 21712546, 22424773, 23749302, 24719451, 27482120]; PASK [PMID 17595531, 19362540, 20068231, 21712546, 23186163, 24405853]; PINK1 [PMID 21712546, 24719451, 25159151, 27251275, 27281782, 33354788]; ROCK2 [PMID 17595531, 19362540, 20068231, 21712546, 23186163, 24405853]; TGFBR1 [PMID 20832312, 24719451, 25159151, 27251275].